Regulator: RB1 (RB transcriptional corepressor 1)
Organism: Homo sapiens
Source: CollecTRI2 (part 1 of 2)
Regulator class: transcription cofactor
Content: signed links from curated resources and from text mining of abstracts (ExTRI2); counts in brackets are statements of an increase or a decrease

Activated targets (172):
- ABCG2: ExTRI2 (4 up, 1 down); PMID 18042733, 16352672, 18991020
- ACTA2: ExTRI2; PMID 32402695
- ADAMTS1: ExTRI2; PMID 15256533
- ADIPOR1: ExTRI2; PMID 25311947
- ADIPOR2 (adiponectin receptor 2): ExTRI2; PMID 25311947
- AKT1: ExTRI2 (8 up, 8 down); PMID 16740689, 29501622, 12000769, 35661967, 27237051, 21300075, 31629029, 16738322 and 3 more
- ALPL: ExTRI2 (2 up, 0 down); PMID 25182511, 23341573
- APOB: ExTRI2; PMID 24084845
- APOBEC3B: ExTRI2; PMID 30723127
- AQP7: ExTRI2 (2 up, 0 down); PMID 32821266
- AR: ExTRI2 (7 up, 1 down); PMID 9813067, 14645241, 21099103, 14973061, 35121110, 33440458, 23853093
- ARG1: ExTRI2; PMID 28944992
- ARX: ExTRI2; PMID 23946427
- AXIN2 (axin 2): ExTRI2; PMID 15572025
- BAK1 (BCL2 antagonist/killer 1): ExTRI2; PMID 31745296
- BCL2: ExTRI2 (8 up, 2 down); PMID 12391156, 34058674, 34369901, 29524300, 31629029, 33545198, 30413028, 29288563 and 2 more
- BCL2L1: ExTRI2 (2 up, 1 down); PMID 29288563, 29524300, 15897598
- BCL2L11: ExTRI2; PMID 25907958
- BECN1: ExTRI2; PMID 27462784
- BFSP1: ExTRI2 (2 up, 0 down); PMID 11146559, 8631154
- CALR: ExTRI2 (2 up, 0 down); PMID 25579178
- CAT: ExTRI2 (7 up, 2 down); PMID 1637556, 32171710, 31590397, 12565711, 35634375, 36367996, 31629029, 28824425 and 1 more
- CCL11: ExTRI2; PMID 23398985
- CCL20: ExTRI2 (2 up, 0 down); PMID 28482330
- CCND1 (cyclin D1): ExTRI2 (44 up, 18 down); PMID 8175885, 30191630, 31578284, 26676380, 25006242, 8552398, 12594215, 8159685 and 52 more
- CCND2 (cyclin D2): ExTRI2 (2 up, 0 down); PMID 18981186, 11074003, 17897300
- CCNE2: ExTRI2; PMID 18599617, 30684532
- CCNL2: ExTRI2 (3 up, 0 down); PMID 35246508, 10597261, 19151776
- CDH2: ExTRI2; PMID 22547682
- CDK2: ExTRI2 (10 up, 6 down); PMID 26676380, 18060053, 33323381, 35835332, 9400494, 24010301, 19041685, 27412172 and 10 more
- CDK4: ExTRI2 (5 up, 2 down); PMID 9400494, 27412172, 27789274, 12401721, 31954330, 9665476, 23722650, 32376557 and 1 more
- CDK5: ExTRI2; PMID 20181942
- CDK6: ExTRI2 (2 up, 1 down); PMID 24009496, 31954330, 32376557, 35245683
- CDK8: ExTRI2; PMID 24010301
- CDKN2B: ExTRI2 (2 up, 0 down); PMID 26577046, 31711520
- CDKN2C: ExTRI2; PMID 32111816, 18282651, 8663131
- CGA: ExTRI2; PMID 8891337
- CHKA: ExTRI2; PMID 10597261
- COL1A2: ExTRI2; PMID 9242631
- COLQ: ExTRI2; PMID 36719239
- CTH: ExTRI2; PMID 32402695
- CTSD (cathepsin D): ExTRI2 (2 up, 0 down); PMID 24469035
- CXCL10: ExTRI2; PMID 29277541
- CXCL9: ExTRI2; PMID 29277541
- CYP1A1: ExTRI2 (4 up, 1 down); PMID 27829271, 19022240, 11259609
- CYP3A4: ExTRI2; PMID 26967735
- DGAT1: ExTRI2; PMID 24084845
- DLG4: ExTRI2 (2 up, 0 down); PMID 37168997, 30958793
- DLGAP2: ExTRI2; PMID 33545198
- DNAH8: ExTRI2; PMID 16452305
- DNMT1 (DNA methyltransferase 1): ExTRI2 (8 up, 4 down); PMID 15867357, 16547506, 12799438, 32565997, 11368904, 17575144, 17456764, 16397253 and 3 more
- DNMT3B (DNA methyltransferase 3 beta): ExTRI2; PMID 34728570
- EBNA1BP2: TRRUST; PMID 22169551
- ELN: ExTRI2; PMID 21880723
- EREG: ExTRI2; PMID 33738999
- ESR2: ExTRI2 (3 up, 0 down); PMID 21524054, 30642080
- EZH2: ExTRI2 (4 up, 1 down); PMID 14532106, 20881251, 24122997, 31711520, 37244352, 28785086, 28302719
- F3: ExTRI2 (4 up, 0 down); PMID 10918592
- FAS: ExTRI2; PMID 19276448
- FASN: ExTRI2; PMID 33335078, 27163124
- FFAR4: ExTRI2; PMID 35516426
- FGF18: ExTRI2 (2 up, 0 down); PMID 35866931
- FGFR2: ExTRI2; PMID 23613863
- FKBP5: ExTRI2 (3 up, 0 down); PMID 22891251, 28671036, 25220500
- FMR1: ExTRI2; PMID 23640459
- FNDC5: ExTRI2; PMID 35639355
- FOLH1: ExTRI2; PMID 38196594
- FOSL1: ExTRI2; PMID 25006242, 17192405
- FOXL2: ExTRI2 (3 up, 0 down); PMID 31745296, 28119367
- FTH1: ExTRI2; PMID 16611629
- GADD45A: ExTRI2; PMID 31745296
- GAS6: ExTRI2 (3 up, 0 down); PMID 31319068, 34629012
- GHRL: ExTRI2 (3 up, 0 down); PMID 20801605
- GMNC (geminin coiled-coil domain containing): ExTRI2; PMID 8168277
- GMNN: ExTRI2 (2 up, 3 down); PMID 15084580, 14990995
- GPX1: ExTRI2 (2 up, 1 down); PMID 32171710, 2177392, 34034046
- GZMA: ExTRI2; PMID 26577046
- H1-5: TFactS; PMID 10958660
- HDAC1: ExTRI2; PMID 20948989
- HIF1A: ExTRI2 (5 up, 0 down); PMID 15674338, 16936754, 21300075
- HK1: ExTRI2 (2 up, 0 down); PMID 35626705, 36291051
- HLA-DQB2: ExTRI2; PMID 10490828
- HMGA2: ExTRI2; PMID 34887387, 23969248
- HMOX1: ExTRI2 (10 up, 0 down); PMID 19781563, 29357320, 37679978, 24662068, 27620662, 35634375
- HPR: ExTRI2; PMID 16452193
- HSPA1A: ExTRI2; PMID 32053081
- HTR1A (5-hydroxytryptamine receptor 1A): ExTRI2; PMID 34537284
- IGFBP1: ExTRI2; PMID 26577046, 23603247
- IL10: ExTRI2 (2 up, 0 down); PMID 37049846, 35969010
- IL13: ExTRI2; PMID 28944992
- IL4: ExTRI2 (2 up, 0 down); PMID 28944992
- IRS2: ExTRI2; PMID 14534541
- ITGA10: SIGNOR (2 up, 0 down); PMID 24287699
- ITGA2: ExTRI2; PMID 28119367
- IVL: ExTRI2; PMID 9747874
- JUN: ExTRI2; PMID 25791399
- KCNG3: ExTRI2; PMID 27029528
- LRP1: ExTRI2; PMID 27163124
- MCIDAS: ExTRI2; PMID 8168277
- MCM6: ExTRI2; PMID 21478909
- MEF2A: ExTRI2; PMID 10322110
- MEF2C: ExTRI2; PMID 10322110
- MFN2: ExTRI2; PMID 37168997
- MIR140: ExTRI2; PMID 28099924
- MIR210: ExTRI2 (2 up, 0 down); PMID 31359794
- MIR410: ExTRI2; PMID 21170085
- MMP9: ExTRI2 (3 up, 2 down); PMID 8226872, 28824425, 22086850, 30148701, 15520195, 28944992
- MRC1: ExTRI2; PMID 28944992
- MTOR (mechanistic target of rapamycin kinase): ExTRI2; PMID 29501622
- MUC1: ExTRI2 (6 up, 0 down); PMID 20484415, 16740655, 20962044
- MYF6: ExTRI2; PMID 8957005
- MYOD1: ExTRI2 (4 up, 2 down); PMID 12702724, 9511723, 11121443, 9671483, 12861012
- NALCN: ExTRI2; PMID 7209476
- NAMPT: ExTRI2; PMID 38003249
- NCAPD3: ExTRI2; PMID 21464947
- NFE2L2: ExTRI2 (7 up, 0 down); PMID 29357320, 37679978, 32171710, 27620662, 35634375, 36163178, 37662486
- NFIB: ExTRI2; PMID 27613844
- NMNAT2: ExTRI2; PMID 38003249
- NNMT: ExTRI2; PMID 37883365
- NOS3: ExTRI2 (5 up, 3 down); PMID 20801605, 28990058, 22030897, 30642080, 17196933
- ORC1: ExTRI2; PMID 31745296
- PAX8: ExTRI2; PMID 16007137
- PCK2 (phosphoenolpyruvate carboxykinase 2, mitochondrial): ExTRI2 (3 up, 0 down); PMID 8626493
- PI3: ExTRI2; PMID 20823156
- PIN1: ExTRI2; PMID 29750576
- PLAU: ExTRI2 (2 up, 0 down); PMID 10688648, 7702750
- PMAIP1: ExTRI2 (3 up, 0 down); PMID 23429261, 34711807
- PNPLA3: ExTRI2; PMID 34600974
- POLD1: ExTRI2; PMID 11114723
- POMC: ExTRI2 (5 up, 0 down); PMID 15701640, 31954693, 2177392, 31629614
- PRDM1: ExTRI2; PMID 36719239
- PRKAA2: ExTRI2 (3 up, 0 down); PMID 26359241, 23434611
- PRKCD: ExTRI2; PMID 17028578
- PTGDR: ExTRI2; PMID 22496786
- PTPN12: ExTRI2 (2 up, 0 down); PMID 22644489
- RELA: ExTRI2; PMID 35969010
- REN: ExTRI2 (2 up, 0 down); PMID 9201991
- RRM1: ExTRI2; PMID 20144952, 17003378
- RRM2: ExTRI2; PMID 24423925
- RUNX2: ExTRI2 (3 up, 0 down); PMID 16753023, 17439944
- RXRB: ExTRI2; PMID 27163124
- S100A6: ExTRI2 (2 up, 1 down); PMID 18042733, 37511582, 17068617
- SFTPD: TRRUST; PMID 11596110
- SIRT1: ExTRI2 (7 up, 0 down); PMID 32377712, 25386949, 31590397, 28990058, 35634375
- SIRT3: ExTRI2; PMID 31590397
- SLC12A2: ExTRI2; PMID 32848856
- SLC19A1: ExTRI2 (2 up, 0 down); PMID 14679136
- SLC1A2: ExTRI2 (2 up, 0 down); PMID 34997706, 30958793
- SLC2A4 (solute carrier family 2 member 4): ExTRI2 (2 up, 0 down); PMID 25850283
- SMARCA2: ExTRI2; PMID 8657132
- SMARCA4: ExTRI2; PMID 16452305
- SOD1: ExTRI2 (5 up, 1 down); PMID 30642080, 32171710, 37304947, 26189299, 28824425
- SORL1: ExTRI2; PMID 27163124
- STAT1: ExTRI2; PMID 25589241
- STAT5A: ExTRI2; PMID 23921636
- SYP (synaptophysin): ExTRI2 (2 up, 0 down); PMID 11241586, 33545198
- TACSTD2: ExTRI2; PMID 38196594
- TBX21: ExTRI2; PMID 25832478
- TGFB2: ExTRI2 (5 up, 2 down); PMID 1641004, 9671466, 8119953, 18599617, 15290353, 18282651
- TGFB3: ExTRI2; PMID 18282651
- TH: ExTRI2 (4 up, 0 down); PMID 21815951
- TK1: ExTRI2; PMID 16885362, 17556661
- TLR3: ExTRI2 (2 up, 0 down); PMID 22310660
- TP53: ExTRI2 (10 up, 7 down); PMID 27922689, 9342368, 17433036, 15297421, 16103190, 15190206, 9751770, 11850820 and 14 more
- TP73: ExTRI2 (5 up, 0 down); PMID 11870517, 22184068, 25907958, 15121862, 31734308
- TPH1: ExTRI2; PMID 21740969
- TPO: ExTRI2 (2 up, 0 down); PMID 16007137
- TYMS: ExTRI2; PMID 7777526
- UCP1: ExTRI2 (3 up, 1 down); PMID 9840461, 15024128
- UVRAG: ExTRI2; PMID 25216078
- WNT1: ExTRI2; PMID 23921636
- WNT4: ExTRI2; PMID 20829392

Repressed targets (271):
- CDX1: ExTRI2; PMID 16258171
- MIR25: ExTRI2; PMID 22692056
- RHO: ExTRI2; PMID 11704831
- SLC7A5: ExTRI2; PMID 9508781
- PCK1: ExTRI2; PMID 8626493
- PARP1: ExTRI2 (1 up, 5 down); PMID 29886395, 10574992, 28842672, 29306194, 31590397, 38003249
- TFDP1 (transcription factor Dp-1): ExTRI2, TRRUST (0 up, 6 down); PMID 8223441, 8816502, 1385776, 7685208, 37141667
- CSF2: ExTRI2; PMID 16397056
- CSN2: ExTRI2; PMID 19542223
- CHEK1 (checkpoint kinase 1): ExTRI2; PMID 26867682, 11158294, 28484242
- PDK4: ExTRI2; PMID 18667418
- MAP2K3: ExTRI2; PMID 25100735
- LHCGR: ExTRI2; PMID 16943418, 18596044
- IL18: ExTRI2 (0 up, 2 down); PMID 35836757, 35634375
- DCTN6: ExTRI2 (6 up, 7 down); PMID 29654756, 23996077, 17510234, 9676860, 35752713, 11340156, 26201719, 16718685 and 6 more
- NR3C1: ExTRI2 (1 up, 1 down); PMID 34537284, 9813067
- NRAS: ExTRI2 (0 up, 2 down); PMID 19345325
- NGF: ExTRI2 (0 up, 2 down); PMID 24289989
- TNFRSF11B (TNF receptor superfamily member 11b): ExTRI2 (0 up, 3 down); PMID 36343919
- FOXN1: ExTRI2; PMID 23669396
- CASP9: ExTRI2 (0 up, 6 down); PMID 34811512, 24363767, 30214520, 31629029, 33545198, 34058674
- CCNE1: ExTRI2 (3 up, 5 down); PMID 31745296, 30191630, 27458800, 15703208, 24027266, 32454116, 29228869
- RB1 (RB transcriptional corepressor 1): TRRUST; PMID 8264596
- TFF1: ExTRI2; PMID 19147702
- OGA: ExTRI2 (0 up, 2 down); PMID 26527687
- NTRK2: ExTRI2 (2 up, 1 down); PMID 31308626, 31572200
- EIF2AK3: ExTRI2; PMID 34034046
- DEK: ExTRI2 (0 up, 4 down); PMID 16721057, 35565295, 17182682, 19276448
- ELF1: ExTRI2, TRRUST; PMID 7702750, 23284001
- LMNB1: ExTRI2; PMID 22496421
- PDLIM7: ExTRI2; PMID 8189488
- VRK1: ExTRI2; PMID 16547155
- RBBP6: ExTRI2; PMID 9037032
- GADD45G: ExTRI2; PMID 10597261
- SPAM1: ExTRI2; PMID 11369602, 9041127
- PVR (PVR cell adhesion molecule): ExTRI2 (0 up, 2 down); PMID 37230983
- MDM2: ExTRI2 (1 up, 2 down); PMID 35565295, 34998788, 31954330, 27748758
- ETS1: ExTRI2 (0 up, 3 down); PMID 25880398
- SMO: ExTRI2; PMID 37845394
- HBEGF: ExTRI2; PMID 20168043, 21518957, 19706513, 17173941
- NOX4: ExTRI2; PMID 34811512
- ACAN (aggrecan): ExTRI2; PMID 23835558
- CASP1: ExTRI2; PMID 35836757
- KCNH1: ExTRI2 (1 up, 1 down); PMID 31973216, 24062569
- RPP14 (ribonuclease P/MRP subunit p14): ExTRI2; PMID 24014029
- AURKA: ExTRI2; PMID 22167411, 33037191
- RAC1: ExTRI2 (0 up, 2 down); PMID 21085651
- EI24: ExTRI2; PMID 24014029
- DIRAS3: ExTRI2; PMID 16158053
- IFI27: ExTRI2; PMID 15297421, 27181203
- PTEN: ExTRI2 (3 up, 2 down); PMID 25216078, 35583996, 24809452
- MMP2: ExTRI2 (1 up, 5 down); PMID 17678863, 26189299, 28824425, 30148701
- NPY: ExTRI2 (0 up, 3 down); PMID 23733675, 20682695, 31144161, 23403926
- NR1H4: ExTRI2; PMID 34899310
- ALB: ExTRI2 (0 up, 2 down); PMID 16452305, 9813181, 24356882
- CDKN1A: ExTRI2, TRRUST (13 up, 16 down); PMID 14527674, 9671466, 16103190, 23574718, 10348819, 21816922, 24045412, 24329914 and 29 more
- DDIT3: ExTRI2, TRRUST (0 up, 3 down); PMID 20971808, 34034046
- MPO: ExTRI2; PMID 32171710
- GJA1: ExTRI2 (1 up, 1 down); PMID 27220952, 12475442
- COL2A1: ExTRI2; PMID 23835558
- NCF1: ExTRI2; PMID 36163178
- POLA1: ExTRI2; PMID 9067421
- FDPS: ExTRI2; PMID 19345325
- MSTN: ExTRI2; PMID 35639355
- CYP1A2: ExTRI2; PMID 27829271
- IRF1: ExTRI2; PMID 10702232
- MEG3: ExTRI2 (2 up, 1 down); PMID 27832204
- TNIP2: ExTRI2 (1 up, 1 down); PMID 15297189
- PPARGC1B: ExTRI2; PMID 26727985
- TFAP2A: ExTRI2; PMID 25626122
- POU5F1: ExTRI2; PMID 19864318, 23307555
- HMGA1: ExTRI2; PMID 22389255
- ONECUT2: ExTRI2 (0 up, 4 down); PMID 36636695
- CDC6: ExTRI2 (0 up, 3 down); PMID 22523071, 19633359, 12006585, 23255470, 23624920
- PCNA: ExTRI2, TRRUST (3 up, 6 down); PMID 9671466, 22955272, 12950085, 24329914, 15845746, 19153227, 18824542, 8552401 and 4 more
- HSD11B2: ExTRI2; PMID 21518957, 28302719
- PPARD: ExTRI2; PMID 19417128
- COG2: ExTRI2; PMID 35516426
- IL1R1: ExTRI2; PMID 25220500
- PLK1: ExTRI2; PMID 26941182, 15827088
- PTCH2: ExTRI2; PMID 16707443
- TERC: ExTRI2 (2 up, 1 down); PMID 15656906
- PTPN11: ExTRI2 (2 up, 1 down); PMID 24809452, 22644489
- E2F3: ExTRI2, TRRUST (1 up, 5 down); PMID 20428827, 31308245, 27922689, 17452454, 35663332, 15861132, 19015245
- XPO1: ExTRI2; PMID 37531417
- OTX2: ExTRI2; PMID 10259904
- MYB: ExTRI2 (0 up, 5 down); PMID 9361185, 28973440, 34428276
- BNIP3: ExTRI2 (0 up, 2 down); PMID 17576813
- LIF: ExTRI2 (1 up, 1 down); PMID 36926609, 9497103
- MAD2L1: ExTRI2 (0 up, 2 down); PMID 35972731, 15306814, 23093575, 21665141, 20003272, 17456764
- CDH1: ExTRI2, TRRUST (2 up, 3 down); PMID 12391156, 26548607, 11800167
- SGK1: ExTRI2 (1 up, 1 down); PMID 20861224, 25220500
- BRCA1: ExTRI2, TRRUST (0 up, 3 down); PMID 20068145, 10660629, 20003272
- PRKCG: ExTRI2; PMID 24363767
- TLR2: ExTRI2; PMID 31059756
- NDC80 (NDC80 kinetochore complex component): ExTRI2 (0 up, 2 down); PMID 20948316
- AKR1B1: ExTRI2 (0 up, 2 down); PMID 34811512
- MYBL2 (MYB proto-oncogene like 2): ExTRI2 (2 up, 8 down); PMID 11464857, 9361185, 10200489, 17182682, 12032301, 15923606, 12147683, 9426463 and 3 more
- PTGS2: ExTRI2 (1 up, 4 down); PMID 16772530, 18048499, 37049846, 32146298, 23835558, 28576827
- PTTG1 (PTTG1 regulator of sister chromatid separation, securin): ExTRI2 (2 up, 2 down); PMID 35033090, 36112508, 19837943
- OGT: ExTRI2 (0 up, 3 down); PMID 26527687
- SYK: ExTRI2; PMID 35565295
- ANGPTL4: ExTRI2; PMID 34899310
- ASCL1: ExTRI2; PMID 15765918
- ODC1: ExTRI2; PMID 12565711
- ZNF205: ExTRI2; PMID 10869426
- MAPK8 (mitogen-activated protein kinase 8): ExTRI2 (0 up, 2 down); PMID 11418138, 23024694
- KDR: ExTRI2; PMID 28403784, 10027415
- DOK1: ExTRI2; PMID 24809689
- MCM10: ExTRI2; PMID 15195143
- BRCA2: ExTRI2; PMID 35179959
- STAT3 (signal transducer and activator of transcription 3): ExTRI2 (0 up, 2 down); PMID 20168043, 15917293
- FOXM1: ExTRI2 (0 up, 6 down); PMID 26243836, 30795624, 24703840, 19749794, 21518729, 23255470
- ADIPOQ: ExTRI2; PMID 25626122
- VEGFA: ExTRI2, TRRUST (3 up, 9 down); PMID 16007189, 16936754, 23449391, 15026368, 27659265, 21159359, 17361101, 28824425 and 2 more
- PAX7 (paired box 7): ExTRI2; PMID 15364961
- ESRRG: ExTRI2; PMID 35984874
- PML: ExTRI2; PMID 12165854
- MPC1: ExTRI2 (0 up, 2 down); PMID 31166615
- PRL (prolactin): ExTRI2; PMID 10499541
- CDKN1B: ExTRI2 (3 up, 7 down); PMID 15297421, 24010301, 12566456, 15707582, 16473670, 26201719, 11340156, 24027266 and 3 more
- CACNA1C: ExTRI2; PMID 36278684
- ICAM1: ExTRI2 (0 up, 3 down); PMID 21300075, 36871040, 28824425
- NUSAP1: ExTRI2 (0 up, 4 down); PMID 25585568
- NFATC1: ExTRI2 (1 up, 2 down); PMID 22386813
- CCND3: ExTRI2 (2 up, 3 down); PMID 17709384, 10573135, 10573136
- MAP3K1: ExTRI2; PMID 25100735
- CCL2: ExTRI2 (0 up, 2 down); PMID 37049846, 16802342
- THBS1: ExTRI2; PMID 25109329
- FOXC2: ExTRI2; PMID 15024128
- TNF: ExTRI2 (1 up, 15 down); PMID 21300075, 22386813, 37049846, 31059756, 11345690, 37662486, 28990058, 32020864 and 6 more
